MNXR137805: protoporphyrinogen oxidase anaerobic

Reaction: Protoporphyrin = protoporphyrinogen IX
Not balanced or not checked.
Compounds:
- Protoporphyrin (MNXM1364477; seedM:cpd01476), C34H32N4O4, charge -2, SMILES C=CC1=C2/C=C3NC(=C\C4=N/C(=C\C5=N/C(=C\C(=C1C)N2)C(C)=C5CCC(=O)[O-])C(CCC(=O)[O-])=C4C)\C(C=C)=C\3C
- protoporphyrinogen IX (MNXM351; chebi:57307), C34H38N4O4, charge -2, SMILES C=CC1=C2CC3=C(C)C(C=C)=C(CC4=C(C)C(CCC(=O)[O-])=C(CC5=C(CCC(=O)[O-])C(C)=C(CC(=C1C)N2)N5)N4)N3

The same reaction in each source database:
- ModelSEED rxn13893 (protoporphyrinogen oxidase anaerobic; PPPGOan): ProtoporphyrinogenIX = 6 H+ + Protoporphyrin
